Organisms with evidence: Arabidopsis thaliana
Source: PlantCyc 17.0

Reactions in order:
1. (indol-3-yl)acetate + H2O + an oxidized electron carrier => 2-oxoindole-3-acetate + a reduced two electron carrier
   enzyme: indole-3-acetic acid oxidase [Zea mays], gene not recorded
2. (indol-3-yl)acetate + L-aspartate + ATP => H+ + (indol-3-yl)acetyl-L-aspartate + AMP + pyrophosphate (EC 6.3)
   enzyme: indole-3-acetyl-aspartate synthetase [Arabidopsis thaliana], encoded by AT1G28130; evidence: PMID 15659623. Note: By conjugating amino acids to the potent phytohormone, indole-3-acetic acid (IAA), this enzyme helps to reduce the level of free auxin available in cells. GH3.17 can use a wide variety of amino acids as substrates in vitro, but the exact reactions catalyzed by this enzyme in vivo remain unknown.
   enzyme: indole-3-acetyl-aspartate synthetase [Arabidopsis thaliana], encoded by AT2G23170; evidence: PMID 15659623. Note: By conjugating amino acids to the potent phytohormone, indole-3-acetic acid (IAA), this enzyme helps to reduce the level of free auxin available in cells. GH3.2 can use a wide variety of amino acids as substrates and it can also act on indole-3-butyric acid in vitro, but the exact reactions catalyzed by this enzyme in vivo remain unknown.
   enzyme: indole-3-acetyl-aspartate synthetase [Arabidopsis thaliana], encoded by AT4G27260; evidence: PMID 15659623. Note: By conjugating amino acids to the potent phytohormone, indole-3-acetic acid (IAA), this enzyme helps to reduce the level of free auxin available in cells. GH3.5 can use a wide variety of amino acids as substrates and it can also act on indole-3-butyric acid in vitro, but the exact reactions catalyzed by this enzyme in vivo remain unknown.
   enzyme: indole-3-acetyl-aspartate synthetase [Arabidopsis thaliana], encoded by AT5G54510; evidence: PMID 15659623. Note: By conjugating amino acids to the potent phytohormone, indole-3-acetic acid (IAA), this enzyme helps to reduce the level of free auxin available in cells. GH3.6 can use a wide variety of amino acids as substrates and it can also act on indole-3-butyric acid in vitro, but the exact reactions catalyzed by this enzyme in vivo remain unknown.
   enzyme: indole-3-acetyl-aspatate synthetase [Arabidopsis thaliana], encoded by AT1G59500; evidence: PMID 15659623. Note: By conjugating amino acids to the potent phytohormone, indole-3-acetic acid (IAA), this enzyme helps to reduce the level of free auxin available in cells. GH3.4 can use a wide variety of amino acids as substrates and it can also act on indole-3-butyric acid in vitro, but the exact reactions catalyzed by this enzyme in vivo remain unknown.
   enzyme: indole-3-acetyl-asparate synthetase [Arabidopsis thaliana], encoded by AT4G37390; evidence: PMID 15659623. Note: By conjugating amino acids to the potent phytohormone, indole-3-acetic acid (IAA), this enzyme helps to reduce the level of free auxin available in cells. GH3.2 can use a wide variety of amino acids as substrates and it can also act on indole-3-butyric acid in vitro, but the exact reactions catalyzed by this enzyme in vivo remain unknown.
3. (indol-3-yl)acetyl-L-aspartate => (2-oxindol-3-yl)acetyl-L-aspartate
   no enzyme is linked to this step in the database
4. a glucosylated D-glucose acceptor + 2-oxoindole-3-acetate => a non glucosylated D-glucose acceptor + 1-(2-oxindole-3-acetyl)-β-D-glucose (EC 2.4.1)
   no enzyme is linked to this step in the database
   follows step 1

Genes (6): AT1G28130, AT2G23170, AT4G27260, AT5G54510, AT1G59500, AT4G37390

Pathway name: indole-3-acetate inactivation IV

Identifier: PWY-2021
Pathway class: Indole-3-acetate Inactivation
Expected taxonomic range: Magnoliopsida
References: PMID 9733548, 12175022, 17548096

Summary:
The plant hormone indole-3-acetic acid (IAA) can be degraded (inactivated) via either decarboxylative or non-decarboxylative oxidation. Decarboxylative oxidation involves plant peroxidase. The pathway and role of decarboxylative oxidation in IAA metabolism in higher plants are not clear. Studies in varies plants on non-decarboxylative oxidation suggest it is the major catabolic route of IAA. Different plant species however employ different initial steps in non-decarboxylative oxidation. Maize readily oxidizes free IAA whereas hybrid aspen oxidizes aspartic acid-conjugated IAA (IAA-asp). Arabidopsis, on the other hand, oxidizes both free IAA and IAA-asp. These representative pathways are curated separately in the Metacyc database. Several steps in the degradation pathway in Arabidopsis are proposed based on in-vivo feeding experiments performed with plants during vegetative growth. The low IAA concentrations (0.5 uM) used in the initial feeding experiments are near the endogenous level [PMID 9733548]. At 0.5 uM most of the fed IAA enters the OxIAA branch. The final compound in this branch was originally identified as an OxIAA-hexose [PMID 9733548]. But, subsequent analyses demonstrate the existence of OxIAA-glucose in untreated Arabidopsis seedlings [PMID 17548096]. Feeding studies with radiolabeled OxIAA confirm that this compound can be glucosylated in vivo, and no other hexoses were found to be attached to OxIAA in that study [PMID 17548096]. Interestingly, radiolabeled indole-3-acetyl-N-beta-D-glucose can also be incorporated into OxIAA-glucose, but there is evidence that the radiolabeled IAA-glucose can be deglucosylated to radiolabeled IAA in these experiements, and can then proceed down the normal OxIAA branch of the pathway. A radiolabeled glucose moeity will be required to ascertain if indole-3-acetyl-N-beta-D-glucose can be directly oxidized in Arabidopsis. At higher auxin concentrations (5 uM), there is a marked induction of the IAA-asp branch indicating differential regulation of the pathway at different auxin levels [PMID 9733548]. Further oxidation of IAA-asp is only detected when very high levels of IAA are fed to the plants [PMID 9733548]. No enzyme or gene information is available for the pathway.
